3-deoxy-manno-octulosonate-8-phosphatase (3-hydroxy-3-methylglutaryl-CoA transporter, ?, UniProt Z0Z000)

Organism: not recorded

Reactions catalysed
3-deoxy-D-manno-octulosonate 8-phosphate 	 + Water => 3-deoxy-D-manno-2-octulosonate + Phosphate

Function
3-hydroxy-3-methylglutaryl-CoA transporter is a predicted transporter localized to the mitochondria inner membrane that is theorized to import 3-hydroxy-3-methylglutaryl-CoA into the mitochondrial matrix from the cytosol.